# The Vermiculite-based Hetero-NanoChannel (VHNC) Family (TC 1.D.248)

Transporter Classification Database family. Class 1: Channels/Pores; subclass 1.D: Non-Ribosomally Synthesized Channels.

The Vermiculite-based Hetero-NanoChannel (VHNC) Family Unlocking osmotic energy harvesting potential is possible in real-world hypersaline environments through vermiculite-based hetero-nanochannels (Wang et al. 2024). Nanochannel membranes have remarkable potential for osmotic energy harvesting; however, their efficiency in practical high-salinity systems is hindered by reduced ion selectivity. Wang et al. 2024 proposed a dual-separation transport strategy by constructing a two-dimensional (2D) vermiculite (VMT)-based heterogeneous nanofluidic system via an eco-friendly and scalable method. The cations are initially separated and enriched in micropores of substrates during transmembrane diffusion, followed by secondary precise sieving in ultra-thin VMT laminates with high ion flux. This nanofluidic system demonstrated efficient osmotic energy harvesting performance, especially in hypersaline environment. Notably, a maximal power density of 33.76 W m(-2), a 6.2-fold improvement with a ten-fold increase in salinity gradient, surpassing state-of-the-art nanochannel membranes under challenging conditions. Additionally, the authors confirmed practical hypersaline osmotic power generation using various natural salt-lake brines, achieving a power density of 25.9 W m-2. This work triggers the hopes for practical blue energy conversion using advanced nanoarchitecture (Wang et al. 2024).